Mrto4: innate immunity interactions
Curated in InnateDB. Organism: Mus musculus.

Complex of 45 interactors (physical association; Oasl1 dna, Irf7 dna, Fgl2 dna, Ccl5 dna, Edil3 dna, Hist1h2bb dna, Il10 dna, Rsad2 dna, Ccrn4l dna, Mx1 dna, Cd72 dna, Ifih1 dna, Cmpk2 dna, Zfp583 dna, Cbr2 dna, Oas3 dna, Mx2 dna, Gpr85 dna, Ifi27l2a dna, Bank1 dna, Olfr1230 dna, Oasl2 dna, Il27 dna, Stard6 dna, Ddx60 dna, Ddhd1 dna, Nusap1 dna, Nt5c3 dna, Rtp4 dna, Mrto4 dna, Cenpw dna, Htr2a dna, Siglec1 dna, Fbxo39 dna, Rad51 dna, Usp18 dna, Cdkn2c dna, Rdh14 dna, Plk1 dna, Ddx58 dna, Gm5129 dna, Dhx58 dna). chromatin immunoprecipitation assay, macrophage, bone marrow, PMID 22982991